G418 (cpd17805) in ModelSEED biochemistry

formula C20H43N4O10, charge 3; SMILES C[NH2+][C@@H]1[C@@H](O)[C@@H](O[C@@H]2[C@@H](O)[C@H](O[C@H]3O[C@H](C(C)O)[C@@H](O)[C@H](O)[C@H]3N)[C@@H]([NH3+])C[C@H]2[NH3+])OC[C@]1(C)O; InChIKey BRZYSWJRSDMWLG-CAXSIQPQSA-Q

Synonyms: Antibiotic G-418; G-418; Geneticin; geneticin

KEGG C17703; MetaCyc CPD-14209

Formed in:
- H2O [inside] + ATP [inside] + G418 [inside] => ADP [inside] + Phosphate [inside] + H+ [inside] + G418 [outside] (rxn18825, EC 3.6.3.44)
- S-Adenosyl-L-methionine + Gentamicin X2 <=> S-Adenosyl-homocysteine + H+ + G418 (rxn23489, EC 2.1.1.-)
Consumed in:
- O2 + L-Glutamate + H+ + G418 => 2-Oxoglutarate + H2O2 + JI-20B (rxn23492)